MNXR101503: Glucan 1,3-alpha-glucosidase (asnglcnacglcnacman(man(manman)manman)manmanmanglc) (glc-A)

Reaction: alpha-D-glucose (MNXM1105027) + Asn(-b1)GlcNAc(4-b1)GlcNAc(4-b1)Man[(6-a1)Man[(6-a1)Man(2-a1)Man](3-a1)Man(2-a1)Man](3-a1)Man(2-a1)Man(2-a1)Man(3-a1)Glc (MNXM147046) = Asn(-b1)GlcNAc(4-b1)GlcNAc(4-b1)Man[(6-a1)Man[(6-a1)Man(2-a1)Man](3-a1)Man(2-a1)Man](3-a1)Man(2-a1)Man(2-a1)Man(3-a1)Glc(3-a1)Glc (MNXM147047) + H2O (WATER)
Not balanced or not checked.

The same reaction in each source database:
- BiGG MG2A (Glucan 1,3-alpha-glucosidase (asnglcnacglcnacman(man(manman)manman)manmanmanglc) (glc-A)): Asn(-b1)GlcNAc(4-b1)GlcNAc(4-b1)Man[(6-a1)Man[(6-a1)Man(2-a1)Man](3-a1)Man(2-a1)Man](3-a1)Man(2-a1)Man(2-a1)Man(3-a1)Glc + Alpha-D-glucose = H2O H2O + Asn(-b1)GlcNAc(4-b1)GlcNAc(4-b1)Man[(6-a1)Man[(6-a1)Man(2-a1)Man](3-a1)Man(2-a1)Man](3-a1)Man(2-a1)Man(2-a1)Man(3-a1)Glc(3-a1)Glc
- ModelSEED rxn35303 (glucan 1,3-alpha-glucosidase (asnglcnacglcnacman(man(manman)manman)manmanmanglc) (glc-A); R_MG2A): H2O + Asn(-b1)GlcNAc(4-b1)GlcNAc(4-b1)Man[(6-a1)Man[(6-a1)Man(2-a1)Man](3-a1)Man(2-a1)Man](3-a1)Man(2-a1)Man(2-a1)Man(3-a1)Glc(3-a1)Glc = alpha-D-Glucose + Asn(-b1)GlcNAc(4-b1)GlcNAc(4-b1)Man[(6-a1)Man[(6-a1)Man(2-a1)Man](3-a1)Man(2-a1)Man](3-a1)Man(2-a1)Man(2-a1)Man(3-a1)Glc
